Candidate Homo sapiens genes, from OCR of the figure and alias matching: ATN1, NOD1, RIPK2, NFKBIA, NFKB1, FOS, FOSB, JUN, JUNB, JUND, DPEP1, NOD2, MAPK1, MAPK3, MAPK11, MAPK12, MAPK13, MAPK14, MAPK8, MAPK9, MAPK10

Caption: Signaling pathway of nucleotide-binding oligomerization domain (NOD) 1 and NOD2. d-glutamyl-meso-diaminopimelic acid (iE-DAP) of Gram-negative bacteria and muramyl dipeptide (MDP) of both Gram-positive and Gram-negative bacteria are recognized by NOD1 and NOD2, respectively. After activation of NODs, RICK is recruited through CARD-CARD interactions, leading to the activation of NF-κB and MAPK pathways.
Paper: Regulation of Bone Cell Differentiation and Activation by Microbe-Associated Molecular Patterns. Yeongkag Kwon, et al. Int J Mol Sci. 2021 Jun;22(11):5805. PMC8197933, F5
Pathway figure: Bone Cell Differentiation and Activation by Microbe-Associated Molecular Patterns
